Pseudouridine
Mus musculus, Comparative Toxicogenomics Database, MeSH D011560

Effects on cell and tissue processes:
- [Podophyllotoxin affects pyrimidine nucleotide metabolic process] which results in increased abundance of Pseudouridine, in Heart (PMID 39706312)
